O-Acetyl-L-serine (cpd00722) in ModelSEED biochemistry

formula C5H9NO4, charge 0, mass 147.0; SMILES CC(=O)OC[C@H]([NH3+])C(=O)[O-]; InChIKey VZXPDPZARILFQX-BYPYZUCNSA-N

Synonyms: (2S)-3-acetoxy-2-ammoniopropanoate; (2S)-3-acetoxy-2-azaniumylpropanoate; (2S)-3-acetyloxy-2-aminopropanoate; O-acetylserine; O3-Acetyl-L-serine; O3-acetyl-L-serine; acetylserine

KEGG C00979; MetaCyc ACETYLSERINE; ChEBI 58340; BiGG acser

Formed in:
- Acetyl-CoA + L-Serine <=> CoA + O-Acetyl-L-serine (rxn00423, EC 2.3.1.30)
- O-Acetyl-L-serine [inside] <=> O-Acetyl-L-serine [outside] (rxn08059)
- Acetyl-CoA + Chlorplastic Serine <=> CoA + O-Acetyl-L-serine (rxn33958, EC 2.3.1.30)
Consumed in:
- H2S + O-Acetyl-L-serine => Acetate + L-Cysteine (rxn00649, EC 2.5.1.47, 2.5.1.65)
- Uracil + O-Acetyl-L-serine <=> Acetate + H+ + Willardiine (rxn02245, EC 2.5.1.53)
- H2S2O3 + O-Acetyl-L-serine <=> Acetate + H+ + S-sulfocysteine (rxn02246, EC 2.5.1.47, 2.5.1.48)
- Zeatin + O-Acetyl-L-serine <=> Acetate + H+ + Lupinate (rxn02247, EC 2.5.1.50)
- Pyrazole + O-Acetyl-L-serine => Acetate + H+ + beta-Pyrazol-1-ylalanine (rxn02248, EC 2.5.1.51)
- O-Acetyl-L-serine + Selenide => Acetate + Selenocysteine (rxn02571, EC 2.5.1.47)
- O-Acetyl-L-serine + 3,4-Dihydroxypyridine <=> Acetate + H+ + 3-(3,4-Dihydroxypyridin-1-yl)-L-alanine (rxn02862, EC 2.5.1.52)
- H2S2O3 + O-Acetyl-L-serine + trdrd <=> Acetate + H+ + Sulfite + L-Cysteine + trdox (rxn05733, EC 2.5.1.47, 2.5.1.49)
- O-Acetyl-L-serine + Selenide => Acetate + H+ + L-Selenocysteine (rxn09886, EC 4.2.99.8)
- Homocysteine + O-Acetyl-L-serine => Acetate + H+ + Cystathionine (rxn11162)
- O-Acetyl-L-serine + 3,4-Dihydroxypyridine <=> Acetate + H+ + L-Mimosine (rxn24297, EC 2.5.1.52)
- Uracil + O-Acetyl-L-serine <=> Acetate + H+ + willardiine (rxn24304, EC 2.5.1.53)
- Uracil + O-Acetyl-L-serine <=> Acetate + H+ + Isowillardiine (rxn24305, EC 2.5.1.53)
- O-Acetyl-L-serine + PC00040 <=> CPLX0-2781 (rxn28644)
- H2S + O-Acetyl-L-serine => Acetate + Cysteine (rxn33959, EC 2.5.1.47)
- H2S2O3 + O-Acetyl-L-serine => Acetate + H+ + L-Selenocysteine (rxn34662, EC 2.5.1.144, 2.5.1.47)
- Homocysteine + O-Acetyl-L-serine => Acetate + H+ + L-Cystathionine (rxn40142, EC 2.5.1.134)
- O-Acetyl-L-serine + Hydroxyurea <=> Acetate + H+ + O-Ureido-L-serine (rxn40255, EC 2.6.99.3)
- O-Acetyl-L-serine + ethanethiol => Acetate + H+ + 3-(Ethylthio)alanine (rxn43196)
- O-Acetyl-L-serine + isoxazolin-5-one => Acetate + H+ + 3-(5-oxoisoxazolin-2-yl)-L-alanine (rxn43560, EC 2.5.1.118)
- O-Acetyl-L-serine + isoxazolin-5-one => Acetate + H+ + 3-(5-oxoisoxazolin-4-yl)-L-alanine (rxn46998, EC 2.5.1.119)
- O-Acetyl-L-serine + zeatin <=> Acetate + H+ + Lupinate (rxn49133)
- Acetyl-CoA + O-Acetyl-L-serine <=> CoA + H+ + N,O-bisacetyl-L-serine (rxn59553)